# 5-[(2,2-difluoro-1,3-benzodioxol-5-yl)methylidene]thiazolidine-2,4-dione
Type: chemical
Organism: Homo sapiens
Identifier: CHEBI:94690

Targets:
5-[(2,2-difluoro-1,3-benzodioxol-5-yl)methylidene]thiazolidine-2,4-dione (chemical) down-regulates PIK3CG by chemical inhibition. Other